CRB3-PALS1-PATJ cell polarity complex
Canis lupus familiaris, CORUM

CRB3, PATJ and PALS1 form a ternary complex in MDCK epithelial cells. Since CRB3 from dog was not available in the UniProt database at the time of annotation, the orthologous protein from mouse was used.

Functions: anisotropic cell growth; axis specification; cell-cell junction assembly; cell junction
Cell line: epithelium
Purification: anti bait coimmunoprecipitation
Reference: PMID 12527193

Subunits (3):
- CRB3 (crumbs cell polarity complex component 3): Protein crumbs homolog 3
- PALS1 (protein associated with LIN7 1, MAGUK p55 family member): Membrane palmitoylated protein 5
- PATJ (PATJ crumbs cell polarity complex component): PATJ, crumbs cell polarity complex component
